MNXR198548: 2-hydroxybutyrate:NAD+ oxidoreductase

Reaction: NADH (MNXM10) + 2-oxobutanoate (MNXM159) + H(+) (MNXM1) = (2S)-hydroxybutanoate (MNXM1363881) + NAD(+) (MNXM8)
Mass and charge balanced.
Compounds:
- NADH (MNXM10; chebi:57945), C21H27N7O14P2, charge -2, SMILES NC(=O)C1=CN([C@@H]2O[C@H](COP(=O)([O-])OP(=O)([O-])OC[C@H]3O[C@@H](N4C=NC5=C4N=CN=C5N)[C@H](O)[C@@H]3O)[C@@H](O)[C@H]2O)C=CC1
- 2-oxobutanoate (MNXM159; chebi:16763), C4H5O3, charge -1, SMILES CCC(=O)C(=O)[O-]
- H(+) (MNXM1; mnx:PROTON), H, charge 1, SMILES [H+]
- (2S)-hydroxybutanoate (MNXM1363881; chebi:73709), C4H7O3, charge -1, SMILES CC[C@H](O)C(=O)[O-]
- NAD(+) (MNXM8; chebi:57540), C21H26N7O14P2, charge -1, SMILES NC(=O)C1=CC=C[N+]([C@@H]2O[C@H](COP(=O)([O-])OP(=O)([O-])OC[C@H]3O[C@@H](N4C=NC5=C4N=CN=C5N)[C@H](O)[C@@H]3O)[C@@H](O)[C@H]2O)=C1
EC numbers: 1.1.1.27 (L-lactate dehydrogenase)

The same reaction in each source database:
- KEGG R01000 (2-hydroxybutyrate:NAD+ oxidoreductase): 2-Hydroxybutanoic acid + NAD+ <=> 2-Oxobutanoate + NADH + H+
- Rhea 36371: (2S)-hydroxybutanoate + NAD(+) = 2-oxobutanoate + NADH + H(+)
- ModelSEED rxn00741 (2-Hydroxybutyrate:NAD+ oxidoreductase; L-lactate dehydrogenase (2-Hydroxybutanoic acid); R01000): NAD + 2-Hydroxybutyrate = NADH + H+ + 2-Oxobutyrate
- VMH 2HBO: Nicotinamide adenine dinucleotide + 2-Hydroxybutyrate => h + Nicotinamide adenine dinucleotide - reduced + 2-Oxobutanoate
